Caption: Transcriptional regulation of genes mediating sterol uptake. In the presence of oxygen, yeast cells synthesize sterols and are unable to take up sterols from the extracellular medium. In contrast, under anaerobiosis cells rely on sterol uptake, because sterol synthesis requires oxygen. Under these conditions, the transcriptional regulators Sut1, Upc2, and Ecm22 promote the expression of AUS1, DAN1, and PDR11 and less well characterized genes (Y), which mediate sterol import. The underlying mechanisms of this transcriptional regulation are largely unknown. Here, we show that the PAKs Ste20, Cla4, and Skm1 can translocate into the nucleus, where they bind to the transcriptional regulator Sut1. The fact that the PAKs negatively regulate expression of AUS1, DAN1, and PDR11, suggests that PAKs inhibit Sut1 and/or Upc2 and Ecm22 by a novel mechanism. As demonstrated for Ste20, the down-regulation of gene expression requires its kinase activity. However, since there is no evidence for Sut1 phosphorylation by PAKs, an unknown protein (X), phosphorylated by PAKs, may be involved in the control of transcriptional regulators. Because sterol synthesis is crucial for cell polarization under aerobic conditions, it seems likely that sterol uptake plays an equally important role in the absence of oxygen.
Paper: The Cdc42 Effectors Ste20, Cla4, and Skm1 Down-Regulate the Expression of Genes Involved in Sterol Uptake by a Mitogen-activated Protein Kinase-independent Pathway. Meng Lin, et al. Mol Biol Cell. 2009 Nov 15;20(22):4826-4837. PMC2777111, F1
Pathway figure: Transcriptional regulation of genes mediating sterol uptake
